Reaction: AH2 + N-debenzoyl-(3'-RS)-2'-deoxytaxol + O2 = 3'-N-debenzoyltaxol + A + H2O
Not balanced or not checked.
Compounds:
- AH2 (MNXM1102421; seedM:cpd11610)
- N-debenzoyl-(3'-RS)-2'-deoxytaxol (MNXM3066; metacycM:CPD-12845), C40H48NO12, charge 1, SMILES CC(=O)O[C@H]1C(=O)[C@@]2(C)[C@H]([C@H](OC(=O)C3=CC=CC=C3)[C@]3(O)C[C@H](OC(=O)C[C@@H]([NH3+])C4=CC=CC=C4)C(C)=C1C3(C)C)[C@]1(OC(C)=O)CO[C@@H]1C[C@@H]2O
- O2 (MNXM735438; chebi:15379), O2, charge 0, SMILES O=O
- 3'-N-debenzoyltaxol (MNXM3067; chebi:63863), C40H48NO13, charge 1, SMILES CC(=O)O[C@H]1C(=O)[C@@]2(C)[C@H]([C@H](OC(=O)C3=CC=CC=C3)[C@]3(O)C[C@H](OC(=O)[C@H](O)[C@@H]([NH3+])C4=CC=CC=C4)C(C)=C1C3(C)C)[C@]1(OC(C)=O)CO[C@@H]1C[C@@H]2O
- A (MNXM35; chebi:13193), H4*, charge 0, SMILES [H][*]([H])([H])[H]
- H2O (WATER; mnx:WATER), H2O, charge 0, SMILES [H]O[H]

The same reaction in each source database:
- ModelSEED: O2 + AH2 + 3'-N-Debenzoyl-2'-deoxytaxol = H2O + A + 3'-N-Debenzoyltaxol

Names: 13-O-beta-Phenylalanoylbaccatin III 2'-hydroxylase; R08173
EC numbers: 1.14.-.-
Source identifiers: ModelSEED rxn12022
MetaNetX MNXR189485
